2-deoxy-D-ribose 1-phosphate degradation in Staphylococcus aureus (strain MSSA476)

Class: Carbohydrate degradation

Sub-pathway: D-glyceraldehyde 3-phosphate and acetaldehyde from 2-deoxy-alpha-D-ribose 1-phosphate
Step 1 of 2: Phosphopentomutase, gene deoB (SAS0113), UniProt Q6GCY5, EC 5.4.2.7
  2-deoxy-alpha-D-ribose 1-phosphate = 2-deoxy-D-ribose 5-phosphate [RHEA:27658]
  alpha-D-ribose 1-phosphate = D-ribose 5-phosphate [RHEA:18793]
  Cofactors: Mn(2+)
  Location: Cytoplasm
  Function: Isomerase that catalyzes the conversion of deoxy-ribose 1-phosphate (dRib-1-P) and ribose 1-phosphate (Rib-1-P) to deoxy-ribose 5-phosphate (dRib-5-P) and ribose 5-phosphate (Rib-5-P), respectively.
  Evidence for the pathway: by sequence model
Step 2 of 2: Deoxyribose-phosphate aldolase 1, gene deoC1 (SAS0112), UniProt Q6GCY6, EC 4.1.2.4
  2-deoxy-D-ribose 5-phosphate = D-glyceraldehyde 3-phosphate + acetaldehyde [RHEA:12821]
  Location: Cytoplasm
  Function: Catalyzes a reversible aldol reaction between acetaldehyde and D-glyceraldehyde 3-phosphate to generate 2-deoxy-D-ribose 5-phosphate.
  Evidence for the pathway: by sequence model
Step 2 of 2: Deoxyribose-phosphate aldolase 2, gene deoC2 (SAS2040), UniProt Q6G7H3, EC 4.1.2.4
  2-deoxy-D-ribose 5-phosphate = D-glyceraldehyde 3-phosphate + acetaldehyde [RHEA:12821]
  Location: Cytoplasm
  Function: Catalyzes a reversible aldol reaction between acetaldehyde and D-glyceraldehyde 3-phosphate to generate 2-deoxy-D-ribose 5-phosphate.
  Evidence for the pathway: by sequence model
